# NAD(P)H-hydrate epimerase
EC 5.1.99.6
Class: Isomerases > Racemases and epimerases > Acting on other compounds
Systematic name: (6R)-6beta-hydroxy-1,4,5,6-tetrahydronicotinamide-adenine dinucleotide 6-epimerase
Also called: NAD(P)HX epimerase

Reaction:
(1) (6R)-6beta-hydroxy-1,4,5,6-tetrahydronicotinamide-adenine dinucleotide = (6S)-6beta-hydroxy-1,4,5,6-tetrahydronicotinamide-adenine dinucleotide
(2) (6R)-6beta-hydroxy-1,4,5,6-tetrahydronicotinamide-adenine dinucleotide phosphate = (6S)-6beta-hydroxy-1,4,5,6-tetrahydronicotinamide-adenine dinucleotide phosphate

Reactions in KEGG:
(6R)-6beta-Hydroxy-1,4,5,6-tetrahydronicotinamide-adenine dinucleotide <=> (6S)-6beta-Hydroxy-1,4,5,6-tetrahydronicotinamide-adenine dinucleotide (R10280)
(6R)-6beta-Hydroxy-1,4,5,6-tetrahydronicotinamide-adenine dinucleotide phosphate <=> (6S)-6beta-Hydroxy-1,4,5,6-tetrahydronicotinamide-adenine dinucleotide phosphate (R10281)

Substrates:
(6R)-6beta-hydroxy-1,4,5,6-tetrahydronicotinamide-adenine dinucleotide; (6R)-6beta-hydroxy-1,4,5,6-tetrahydronicotinamide-adenine dinucleotide phosphate

Products:
(6S)-6beta-hydroxy-1,4,5,6-tetrahydronicotinamide-adenine dinucleotide; (6S)-6beta-hydroxy-1,4,5,6-tetrahydronicotinamide-adenine dinucleotide phosphate

Comment:
The enzyme can use either (R)-NADH-hydrate or (R)-NADPH-hydrate as a substrate. Its physiological role is to convert the (R) forms to the (S) forms, which could then be restored to active dinucleotides by EC 4.2.1.93, ATP-dependent NAD(P)H-hydrate dehydratase.

Orthologs:
ADP-dependent NAD(P)H-hydrate dehydratase / NAD(P)H-hydrate epimerase (nnr, K23997): E. coli nnr
NAD(P)H-hydrate epimerase (NAXE, nnrE, K17759): human NAXE; budding yeast NNR1
pyridoxal 5'-phosphate synthase / NAD(P)H-hydrate epimerase (PPOX, K23998): Arabidopsis PPOX

History:
EC 5.1.99.6 created 2012

References:
Marbaix AY et al. Extremely conserved ATP- or ADP-dependent enzymatic system for nicotinamide nucleotide repair. J Biol Chem 286:41246-52 (2011) PMID:21994945
